(2Z,6E)-Farnesol
KEGG compound C03220
Also called: 2-cis,6-trans-Farnesol

Properties
- Formula: C15H26O
- Exact mass: 222.1984
- Mol weight: 222.37

Reactions
- (2E,6E)-Farnesol <=> (2Z,6E)-Farnesol (R03265, EC 5.2.1.9)

Pathways
- Sesquiterpenoid and triterpenoid biosynthesis (map00909)

Classification
- Lipids > PR  Prenol lipids > PR01 Isoprenoids > PR0103 C15 isoprenoids (sesquiterpenes) > PR010301 Acyclic farnesane sesquiterpenoids
- Phytochemical compounds > Terpenoids > Sesquiterpenoids (C15) > Farnesenes
- Secondary metabolites in pathway maps [br08011.html] > Biosynthetic pathways and modules of secondary metabolites

Cross-references
- CAS: 3790-71-4
- PubChem: 6093
- ChEBI: 16774
- LIPIDMAPS: LMPR0103010013
- PDB-CCD: N1S[PDBj]
- J-GLOBAL: J133.568E
